Proposed mechanisms of GSN and HDL immunoregulation in autoimmunity
Exploring the role of gelsolin and high-density lipoproteins in autoimmune diseases: spotlight on rheumatoid arthritis and systemic lupus erythematosus. Julián Pérez-Ocampo, et al. Oxf Open Immunol. 2026;7(1). PMC12910385, F4

Proposed mechanisms of GSN and HDL immunoregulation in autoimmunity. GSN and HDL can modulate autoimmunity in two principal ways: first, they can enhance cellular debris clearance and, therefore, remove potential sources of autoantigens, diminishing antigen presentation to T cells and preventing autoantibody generation. pGSN can bind extracellular actin residues intertwined with cellular molecules and promote their phagocytosis by mononuclear phagocytes, while cGSN regulates phagocyte motility and phagosome formation [7, 17]. HDL promotes the migration of monocytes, enhancing cellular debris clearance [60]. Second, they can act as regulators of inflammation in consequent damage by immunocomplex deposition in tissues, reducing cellular death by inflammatory mechanisms limiting autoantigen exposure. pGSN can regulate reactive oxygen species generation by polymorphonuclear cells and mononuclear phagocytes [11], which dampens oxidative stress and potential tissue damage through excessive ROS production. On the other hand, HDL modulates inflammatory mediators by reducing receptor clustering and inflammatory pathway signaling via lipid raft modification [35, 37]. HDL upregulates the expression of PTX3, which modulates inflammatory responses and reduces immune cell infiltration in the endothelium [32]. HDL regulates lymphocyte activation and proliferation, decreasing the production of circulating autoantibodies [33]. GSN: gelsolin, pGSN: plasma gelsolin, cGSN: cytosolic gelsolin, HDL: high-density lipoprotein, Ag: antigen, Ab: antibody, PMNs: polymorphonuclears, MNPs: mononuclear phagocytes, PTX3: pentraxin-related protein 3. This figure was partly generated using Servier Medical Art, which was provided by Servier and licensed under an unported creative commons attribution 3.0 license

Candidate Mus musculus genes, from OCR of the figure and alias matching: Gsn, ag, Ptx3
